Diphenhydramine
Cavia porcellus, Comparative Toxicogenomics Database, MeSH D004155

Interactions in context:
- [Diphenhydramine co-treated with Ranitidine] results in decreased activity of HRH1 protein (PMID 16344897)
- [Diphenhydramine co-treated with Ranitidine] results in decreased activity of HRH2 protein (PMID 16344897)

Effects on cell and tissue processes:
- Diphenhydramine results in increased negative regulation of voltage-gated potassium channel activity involved in ventricular cardiac muscle cell action potential repolarization, in Heart (PMID 25822712)
